Reaction: 3-D-glucosyl-1,2-Diacylglycerol (n-C16 1) (MNXM1091597) = 1,2-Diacyl-3-beta-D-galactosyl-sn-glycerol (n-C16 1) (MNXM146469)
Not balanced or not checked.
Compounds:
- 3-D-glucosyl-1,2-Diacylglycerol (n-C16 1) (MNXM1091597; biggM:12mgdg161)
- 1,2-Diacyl-3-beta-D-galactosyl-sn-glycerol (n-C16 1) (MNXM146469; biggM:mgdg161)

The same reaction in each source database:
- BiGG: 1,2-Diacyl-3-beta-D-galactosyl-sn-glycerol (n-C16 1) = 3-D-glucosyl-1,2-Diacylglycerol (n-C16 1)

Names: 1,2-diacylglycerol 3-beta-D-glucose epimerase(n-C16 1)

Source identifiers: BiGG MGDGE161
MetaNetX MNXR159622
